RTP2 (Homo sapiens): relations recorded in Comparative Toxicogenomics Database
Pathway Commons computed the links between genes from records about chemicals. Many just mean that two genes share a chemical or a treatment in the cited papers.

RTP2 is affected by CGP 52608 [PMID 28238834]; S-(1,2-dichlorovinyl)-L-cysteine [PMID 35811015].
RTP2 is in a complex with RORA.